MNXR203551: reaction in the MetaNetX namespace

Reaction: Fe(3+) (MNXM1370984) + 3 N-acetylfusarinine (MNXM1412123) = triacetylfusarinine C (MNXM62873) + 3 H2O (WATER)
Mass and charge balanced.
Compounds:
- Fe(3+) (MNXM1370984; chebi:29034), Fe, charge 3, SMILES [Fe+3]
- N-acetylfusarinine (MNXM1412123; chebi:232307), C13H21N2O6, charge -1, SMILES CC(=O)N[C@@H](CCCN(O)C(=O)/C=C(/C)CCO)C(=O)[O-]
- triacetylfusarinine C (MNXM62873; metacycM:CPD-22377), C39H57FeN6O15, charge 0, SMILES CC(=O)N[C@H]1CCCN2O[Fe-3]3456ON(CCC[C@H](NC(C)=O)C(=O)OCC/C(C)=C\C(=[O+]3)N(CCC[C@H](NC(C)=O)C(=O)OCC/C(C)=C\C2=[O+]4)O5)C(=[O+]6)/C=C(/C)CCOC1=O
- H2O (WATER; mnx:WATER), H2O, charge 0, SMILES [H]O[H]

The same reaction in each source database:
- Rhea 82343: triacetylfusarinine C + 3 H2O = 3 N-acetylfusarinine + Fe(3+)
